Curated chemical-gene interactions, Comparative Toxicogenomics Database
Organism: Danio rerio

Interactions in context:
- the compound inhibits the reaction [[6-fluorotestosterone co-treated with Norgestrel] binds to and results in increased activity of AR protein] (PMID 33049310)
- the compound binds to and results in increased activity of ESR1 protein (PMID 33049310)
- the compound binds to and results in increased activity of ESR2A protein (PMID 33049310)
- the compound binds to and results in increased activity of ESR2B protein (PMID 33049310)

Compound: dimethomorph (MeSH C076154)
